Leniolisib
KEGG drug group DG02927

Class:
Antineoplastic
DG03139  PI3K inhibitor
Metabolizing enzyme substrate
DG01633  CYP3A/CYP3A4 substrate
DG02913  CYP3A4 substrate

Members:
D11158  Leniolisib (USAN/INN)
D11159  Leniolisib phosphate (JAN/USAN)  <JP/US>

Comment:
ATC code: L03AX22
